# tepotinib
Type: synthetic organic, approved drug

Targets:
- interleukin 1 receptor associated kinase 4 [IRAK4] (inhibitor, inhibition; pIC50 6.3; human; PMID 42010121)
- MET proto-oncogene, receptor tyrosine kinase [MET] (inhibitor, inhibition, selective; pIC50 8.5; human; PMID 23553846)